Pathway figure: Biophysics of Notch Signaling
Paper: Biophysics of Notch Signaling. David Sprinzak, et al. Annu Rev Biophys. ;50:157-189. PMC8105286, F1
Possible Homo sapiens genes, matched automatically to the figure's text: EGF, C2, ADAM10, SAMD9L, RBPJ

Caption: The main players in the Notch signaling pathway. Main figure – schematic of the main players in the sender and receiver cells. The interaction domains within the Notch receptors and Notch ligands is highlighted. Inset – schematic of the activation complex in the nucleus. The schematic is drawn approximately to scale (see scale bar) partially based on current structural knowledge. Some structural aspects are hypothesized (including the extended conformation of the receptors and ligands). DSL: Delta, Serrate, Lag2. NRR: Negative regulatory region.
